Organism: Pseudomonas aeruginosa PAO1
Location: Cytoplasmic Membrane
General function: transmembrane transport

Protein: hypothetical protein (PA5251)